DPP10
Organism: Homo sapiens
Identifier: Q8N608
Protein name: Inactive dipeptidyl peptidase 10

Regulation collected from pathway and interaction resources:
1. AR (Androgen receptor) regulates transcription of DPP10 [HTRIdb; PMID 20610535]
2. FOXP3 (Forkhead box protein P3) regulates transcription of DPP10 [HTRIdb; PMID 20554955]
3. Binding partners, no direction known: DPP10 [HINT, InnateDB; PMID 25740212, 15911355, 22387313]

Intercellular roles and location: cell surface, extracellular, intracellular, ion channel, plasma membrane, receptor, transmembrane, transporter